# BCL2;Other_transporters
Organism: Homo sapiens
Source: Almen2009, classes

Members (5):
1. BAX, BCL2, BCL2L1, BCL2L2, MCL1